Lrrc2 (MGI:MGI:1921499)
GO-CAM causal activity model. Organism: Mus musculus.

Annotated activities:
- Lrrc2 acts causally upstream of or within cellular response to leukemia inhibitory factor [expression pattern: PMID 20439489]